Diseases associated with visual transduction

Organism: Homo sapiens
Source: Reactome R-HSA-2474795

The process of vision involves two stages; the retinoid cycle which supplies and regenerates the visual chromophore required for vision and phototransduction which propagates the light signal. Defects in the genes involved in the retinoid cycle cause degenerative retinal diseases. These defective genes are described here (for reviews see Travis et al. 2007, Palczewski 2010, Fletcher et al. 2011, den Hollander et al. 2008).
References, PMID: 20435355, 16968212, 21377628, 18632300

Parent pathway: Diseases of the neuronal system
Sub-pathways:
- Retinoid metabolism disease events
- Retinoid cycle disease events

Genes (sub-pathways included) (13): ABCA4, LRAT, NAPEPLD, OPN1LW, OPN1MW, OPN1SW, RBP1, RBP4, RDH12, RDH5, RLBP1, STRA6, TTR